A KEGG ortholog group

## Pathways
* Homologous recombination (map03440)

## Functional classification
* KEGG Orthology (KO) > Brite Hierarchies > Protein families: genetic information processing > DNA repair and recombination proteins
* DNA repair and recombination proteins > Prokaryotic type > DSBR (double strand breaks repair) > HR (homologous recombination) > RecBC pathway proteins
* DNA repair and recombination proteins > Prokaryotic type > DSBR (double strand breaks repair) > HR (homologous recombination) > Archaeal homologous recombinant proteins

Name of this ortholog: DNA repair protein SbcD/Mre11
KEGG ortholog K03547
Symbol: sbcD, mre11

## Genes in model organisms
* Escherichia coli K-12 MG1655: sbcD
* Bacillus subtilis subsp. subtilis 168: sbcD
* Pseudomonas aeruginosa PAO1: sbcD
* Synechocystis sp. PCC 6803: sll0021

## Cross-references
* COG: COG0420

## References
* Chen Z et al. The sbcDC locus mediates repression of type 5 capsule production as part of the SOS response in Staphylococcus aureus. J Bacteriol 189:7343-50 (2007) doi:10.1128/JB.01079-07
* Hopkins BB and Paull TT. The P. furiosus mre11/rad50 complex promotes 5' strand resection at a DNA double-strand break. Cell 135:250-60 (2008) doi:10.1016/j.cell.2008.09.054
* Naom IS et al. Molecular organization of sbcC, a gene that affects genetic recombination and the viability of DNA palindromes in Escherichia coli K-12. Nucleic Acids Res 17:8033-45 (1989) PMID:2530497
